Signal recognition particle protein (ffh, b2610, UniProt P0AGD7)

Organism: Escherichia coli K-12 MG1655
EC: 3.6.5.4
General function: SRP-dependent cotranslational protein targeting to membrane
Specific function: Involved in targeting and insertion of nascent membrane proteins into the cytoplasmic membrane. Binds to the hydrophobic signal sequence of the ribosome-nascent chain (RNC) as it emerges from the ribosomes. The SRP-RNC complex is then targeted to the cytoplasmic membrane where it interacts with the SRP receptor FtsY. Interaction with FtsY leads to the transfer of the RNC complex to the Sec translocase for insertion into the membrane, the hydrolysis of GTP by both Ffh and FtsY, and the dissociation of the SRP-FtsY complex into the individual components.

Gene Ontology:
Function: 7S RNA binding; GTP binding; GTPase activity; metabolic process; protein targeting to membrane; ribonucleoprotein complex; signal recognition particle; SRP-dependent cotranslational protein targeting to membrane